Cardiolipin Biosynthesis (Barth Syndrome)
Source: PathBank, through Pathway Commons. Organism: Homo sapiens.
Pathway Commons derived these pairs by rule from the database's reactions. Any PMIDs belong to those reactions, and may not test the pair.

Relations between its molecules:
CDS2 catalyses a step that precedes the step catalysed by CRLS1 [PMID 3718705, 8380172, 9407135, 9889000, 16457353, 16547353 and 1 more]; PGS1 [PMID 3718705, 8380172, 9407135, 9889000, 14702039].
GPAM catalyses a step that precedes the step catalysed by AGPAT5 [PMID 18238778, 18718904, 19336658, 21173190].
sn-glycerol 3-phosphate is consumed under control of GPAM, PGS1.
dihydroxyacetone phosphate is consumed under control of GPD1.
CTP is consumed under control of CDS2.
long-chain fatty acyl-CoA is consumed under control of AGPAT5, GPAM.
sn-glycerol 3-phosphate is used to produce Coenzyme A, cytidine 5'-monophosphate.
dihydroxyacetone phosphate is used to produce sn-glycerol 3-phosphate.
long-chain fatty acyl-CoA is used to produce Coenzyme A.
Each of AGPAT5, GPAM controls production of Coenzyme A.
CRLS1 controls production of cytidine 5'-monophosphate; cardiolipin(2-) [PMID 16457353, 16678169].
GPD1 controls production of sn-glycerol 3-phosphate.
PGS1 controls production of cytidine 5'-monophosphate.
sn-glycerol 3-phosphate reacts with long-chain fatty acyl-CoA.

Genes (6): AGPAT5, CDS2, CRLS1, GPAM, GPD1, PGS1
Small molecules (7): CTP; Coenzyme A; cardiolipin(2-); cytidine 5'-monophosphate; dihydroxyacetone phosphate; long-chain fatty acyl-CoA; sn-glycerol 3-phosphate